MIBiG BGC0000455: vancomycin

Organism: Amycolatopsis orientalis HCCB10007 (ATCC43491) (NCBI taxon 1156913)
Biosynthetic class: saccharide; NRPS, Type I
Locus: HQ679900.1, positions 1-65044. Evidence linking the locus to the compound: Knock-out studies
Annotation: completeness complete, quality questionable.

Compounds
- vancomycin: C66H75Cl2N9O24, 1447.4302 Da; SMILES C[C@H]1[C@H]([C@@](C[C@@H](O1)O[C@@H]2[C@H]([C@@H]([C@H](O[C@H]2OC3=C4C=C5C=C3OC6=C(C=C(C=C6)[C@H]([C@H](C(=O)N[C@H](C(=O)N[C@H]5C(=O)N[C@@H]7C8=CC(=C(C=C8)O)C9=C(C=C(C=C9[C@H](NC(=O)[C@H]([C@@H](C1=CC(=C(O4)C=C1)Cl)O)NC7=O)C(=O)O)O)O)CC(=O)N)NC(=O)[C@@H](CC(C)C)NC)O)Cl)CO)O)O)(C)N)O; bioactivity: antibacterial; structure evidence: NMR [doi:10.1021/ja00361a029]; database ids pubchem:14969

Genes, in cluster order
- vanH (AEI58859.1; 343 aa, + strand): D-lactate dehydrogenase. predicted role: biosynthetic, additional; domains 2-Hacid_dh_C
- vanA (AEI58860.1; 348 aa, + strand): D-alanyl-D-alanine ligase. predicted role: biosynthetic, additional; domains Dala_Dala_lig_N, ATP-grasp_3, Dala_Dala_lig_C, ATP-grasp
- vanX (AEI58861.1; 202 aa, + strand): D-alanyl-D-alanine dipeptidase. predicted role: resistance
- vtrR (AEI58862.1; 324 aa, + strand): StrR family transcriptional regulator
- vcm1 (AEI58863.1; 283 aa, + strand): prephenate dehydrogenase
- AEI58864.1 (712 aa, + strand): ABC transporter. predicted role: transport
- vcm2 (AEI58865.1; 3152 aa, + strand): peptide synthetase. predicted role: biosynthetic; domain order AMP-binding - PCP - Cglyc - AMP-binding - PCP - Epimerization - TIGR01720 - Condensation_DCL - AMP-binding - PCP
- vcm3 (AEI58866.1; 4050 aa, + strand): peptide synthetase. predicted role: biosynthetic; domain order NRPS-COM_Nterm - Cglyc - AMP-binding - PCP - Epimerization - TIGR01720 - Cglyc - AMP-binding - PCP - Epimerization - TIGR01720 - Cglyc - AMP-binding - PCP
- vcm4 (AEI58867.1; 1858 aa, + strand): peptide synthetase. predicted role: biosynthetic; domain order NRPS-COM_Nterm - Cglyc - AMP-binding - PCP - X - Thioesterase
- vcm5 (AEI58868.1; 391 aa, + strand): p450 monooxygenase. predicted role: biosynthetic, additional; domains p450
- vcm6 (AEI58869.1; 407 aa, + strand): p450 monooxygenase. predicted role: biosynthetic, additional; domains p450
- vcm7 (AEI58870.1; 406 aa, + strand): p450 monooxygenase. predicted role: biosynthetic, additional; domains p450
- vcm8 (AEI58871.1; 491 aa, + strand): halogenase. predicted role: biosynthetic, additional; domains Trp_halogenase
- vcm9 (AEI58872.1; 408 aa, + strand): glycosyltransferase. predicted role: biosynthetic, additional; domains Glyco_transf_28
- vcm10 (AEI58873.1; 408 aa, + strand): glycosyltransferase. predicted role: biosynthetic, additional; domains Glyco_transf_28, Glyco_tran_28_C
- vcm11 (AEI58874.1; 408 aa, + strand): C-3 methyl transferanse
- AEI58875.1 (273 aa, + strand): hypothetical protein. predicted role: biosynthetic, additional; domains PIG-L
- vcm12 (AEI58876.1; 280 aa, + strand): N-3 methyltransferase. predicted role: biosynthetic, additional
- vcm13 (AEI58877.1; 434 aa, - strand): phenylglycine amino transferase. predicted role: biosynthetic, additional; domain order Aminotran_1_2
- vcm14 (AEI58878.1; 276 aa, + strand): hydrolase. predicted role: biosynthetic, additional; domains PF00561, Abhydrolase_6
- vcm15 (AEI58879.1; 560 aa, + strand): peptide synthetase. predicted role: biosynthetic; domain order AMP-binding - PCP
- vcm16 (AEI58880.1; 396 aa, + strand): p450 monooxygenase. predicted role: biosynthetic, additional; domains p450
- vcm17 (AEI58881.1; 344 aa, + strand): hydrooxyphenyl pyruvate dioxygenase
- vcm18 (AEI58882.1; 359 aa, + strand): phenylglycolate oxidase
- AEI58883.1 (395 aa, + strand): putative antiporter
- vcm19 (AEI58884.1; 468 aa, + strand): NDP-hexose 2,3-dehydrolase
- vcm20 (AEI58885.1; 323 aa, + strand): 4-ketoreductase. predicted role: biosynthetic, additional; domain order NAD_binding_4
- vcm21 (AEI58886.1; 369 aa, + strand): C-3 amino transferase. predicted role: biosynthetic, additional; domains DegT_DnrJ_EryC1
- vcm22 (AEI58887.1; 205 aa, + strand): epimerase. predicted role: biosynthetic, additional; domains dTDP_sugar_isom
- vcm23 (AEI58888.1; 372 aa, + strand): dihydrophenylactic synthase. predicted role: biosynthetic; domains Chal_sti_synt_N, Chal_sti_synt_C
- vcm24 (AEI58889.1; 209 aa, + strand): enoyl-CoA hydratase. domain order ECH
- vcm25 (AEI58890.1; 408 aa, + strand): hydroxyacyl-dehydrogenase. domain order ECH
- vcm26 (AEI58891.1; 263 aa, + strand): enoyl-CoA hydratase. predicted role: biosynthetic, additional; domain order ECH
- AEI58892.1 (358 aa, + strand): putative aldolase

Assembly line
Modules named Unk have no recorded position, so they may be out of order or listed twice.
Module Unk01 on vcm2 (NRPS type1): adenylation selecting leucine [Structure-based inference; ATP-PPi exchange assay]
Module Unk02 on vcm2 (NRPS type1): adenylation selecting R-beta-hydroxytyrosine [Structure-based inference [PMID 20519494]]
Module Unk03 on vcm2 (NRPS type1): adenylation selecting asparagine [Structure-based inference]
Module Unk04 on vcm3 (NRPS type1): adenylation selecting 4-hydroxyphenylglycine [Structure-based inference]
Module Unk05 on vcm3 (NRPS type1): adenylation selecting 4-hydroxyphenylglycine [Structure-based inference]
Module Unk06 on vcm3 (NRPS type1): adenylation selecting R-beta-hydroxytyrosine [Structure-based inference]
Module Unk07 on vcm4 (NRPS type1): adenylation selecting 3,5-dihydroxyphenylglycine [Structure-based inference]
Module Unk08 on vcm15 (NRPS type1): adenylation selecting tyrosine [Homology]

References: PMID 24884615, PMID 20519494, doi:10.1021/ja00361a029